Samm50: innate immunity interactions
Curated in InnateDB. Organism: Mus musculus.

- Eed interacts with Samm50 (physical association). coimmunoprecipitation, stem cell, embryo, PMID 24457600; affinity chromatography technology, PMID 24457600